BMP7: pathway-derived functional interactions
Reactome functional interaction network. Organism: Homo sapiens.

- BMP7 acts on [activation, shared input] SMAD1.
- BMP7 acts on [activation] SMAD4, SMAD5, SMAD9, ZNF423.
- BMP7 is acted on by [expression control] CTCF, E2F1, EP300, MYC, PAX5, SPI1.
- BMP7 is functionally linked, without direction, to [same complex, same reaction] TGFBR2.
- BMP7 is functionally linked, without direction, to [same complex, shared input] ACVR1, BMPR1A, BMPR1B, BMPR2, FST, SMAD6, SMURF1, SOSTDC1.
- BMP7 is functionally linked, without direction, to [same reaction] ATF2, GATA-4, NKX2-5.
- BMP7 is functionally linked, without direction, to [shared input] BAMBI, FKBP1A.